MNXR123089: RXN-9971.c

Reaction: H(+) + di-trans, poly-cis-polyprenol (C80) + NADPH = NADP(+) + C80 dolichol
Mass and charge balanced.
Compounds:
- H(+) (MNXM1; mnx:PROTON), H, charge 1, SMILES [H+]
- di-trans, poly-cis-polyprenol (C80) (MNXM732455; metacycM:CPD-10713), C80H130O, charge 0, SMILES CC(C)=CCC/C(C)=C/CC/C(C)=C/CC/C(C)=C\CC/C(C)=C\CC/C(C)=C\CC/C(C)=C\CC/C(C)=C\CC/C(C)=C\CC/C(C)=C\CC/C(C)=C\CC/C(C)=C\CC/C(C)=C\CC/C(C)=C\CC/C(C)=C\CC/C(C)=C\CO
- NADPH (MNXM738702; chebi:57783), C21H26N7O17P3, charge -4, SMILES NC(=O)C1=CN([C@@H]2O[C@H](COP(=O)([O-])OP(=O)([O-])OC[C@H]3O[C@@H](N4C=NC5=C4N=CN=C5N)[C@H](OP(=O)([O-])[O-])[C@@H]3O)[C@@H](O)[C@H]2O)C=CC1
- NADP(+) (MNXM5; chebi:58349), C21H25N7O17P3, charge -3, SMILES NC(=O)C1=CC=C[N+]([C@@H]2O[C@H](COP(=O)([O-])OP(=O)([O-])OC[C@H]3O[C@@H](N4C=NC5=C4N=CN=C5N)[C@H](OP(=O)([O-])[O-])[C@@H]3O)[C@@H](O)[C@H]2O)=C1
- C80 dolichol (MNXM737448; metacycM:CPD-17840), C80H132O, charge 0, SMILES CC(C)=CCC/C(C)=C/CC/C(C)=C/CC/C(C)=C\CC/C(C)=C\CC/C(C)=C\CC/C(C)=C\CC/C(C)=C\CC/C(C)=C\CC/C(C)=C\CC/C(C)=C\CC/C(C)=C\CC/C(C)=C\CC/C(C)=C\CC/C(C)=C\CCC(C)CCO
EC numbers: 1.3.1.94 (polyprenal reductase)

The same reaction in each source database:
- MetaCyc RXN-9971: a dolichol + NADP+ <= a di-trans, poly-cis-polyprenol + NADPH + H+
- ModelSEED rxn25954 (RXN-9971.c): NADPH + H+ + di-trans, poly-cis-polyprenol (C80) = NADP + DOLICHOL
